ARTN (Homo sapiens): relations recorded in Comparative Toxicogenomics Database
Pathway Commons computed the links between genes from records about chemicals. Many just mean that two genes share a chemical or a treatment in the cited papers.

ARTN controls expression of BCL2 [PMID 20305694].
ARTN has its expression controlled by AHR [PMID 27869817]; EGF [PMID 24758408].
ARTN is affected by 17beta-estradiol [PMID 20305694, 24758408, 31614463]; Arsenic [PMID 24675094]; CGP 52608 [PMID 28238834]; Resveratrol [PMID 23557933]; benzo[a]pyrene [PMID 27901495]; butan-1-ol [PMID 29432896]; carmustine [PMID 15980968]; cisplatin [PMID 27392435]; enniatin [PMID 36016515]; ethanol [PMID 29432896]; fulvestrant [PMID 20305694]; isotretinoin [PMID 18769122]; lead(0) [PMID 19921347]; silicon dioxide [PMID 25351596]; tamoxifen [PMID 20305694, 24758408]; temozolomide [PMID 31758290]; triclosan [PMID 30510588]; vorinostat [PMID 18769122].
ARTN is in a complex with RORA.